Complex: CARD-BCL10-MALT1 complex, CARD11 variant
Organism: Homo sapiens
Complex Portal accession: CPX-8901
Also called: CARD protein-BCL-10-MALT1 signalosome complex; CBM complex; CARMA1-BCL10-MALT1 complex

Scaffolding platform that bridges T- and B-cell receptor proximal signaling to the canonical I-kappa-B kinase, NF-kappa-B and JNK pathway in lymphocytes thus triggering the adaptive immune response in lymphocytes and lymphoma cells. Activation of the CARD protein results in its interaction with BCL10 and facilitates its forming of large macromolecular filaments, providing a large scaffold for binding and activation of MALT1, which is the enzymatic caspase-like subunit of the complex. This results in the further downstream activation of a variety of effector molecules. CARD11 is expressed in haematopoietic cells.

Properties: The CARD protein acts as a molecular seed inducing BCL10-MALT1 helical filament formation. The C-terminal of MALT1 protrudes from the filament core and binds mediator proteins.

Gene Ontology: CBM complex (GO:0032449); regulation of canonical NF-kappaB signal transduction (GO:0043122)

Components:
1. BCL10 (B-cell lymphoma/leukemia 10, UniProt O95999)
2. CARD11 (Caspase recruitment domain-containing protein 11, UniProt Q9BXL7)
3. MALT1 (Mucosa-associated lymphoid tissue lymphoma translocation protein 1, UniProt Q9UDY8)

PDB structures: 6GK2, 8CZO
EMDB maps: EMD-27100, EMD-0013
hu.MAP: huMAP3_05700.1
Evidence: physical interaction evidence used in manual assertion (ECO:0000353); intact:EBI-15749000
References: PMID 19118383, PMID 35981904, PMID 30467369